RANBP10 (Homo sapiens): relations recorded in Comparative Toxicogenomics Database
Gene-to-gene relations here were derived automatically, often by joining two papers through a shared chemical. They need not mean that one gene acts on the other.

RANBP10 is affected by 2-methylcholine [PMID 21179406]; CGP 52608 [PMID 28238834]; FR900359 [PMID 37730182]; N(alpha)-methyl-L-tryptophan [PMID 31054353]; aflatoxin B1 [PMID 20106945]; aristolochic acid A [PMID 33212167]; benzo[a]pyrene [PMID 27901495, 32234424]; bisphenol A [PMID 33376534]; caffeine [PMID 35688186]; cobalt dichloride [PMID 19320972, 19376846]; cyclosporin A [PMID 20106945]; dicrotophos [PMID 28302478]; ethyl methanesulfonate [PMID 23649840]; methyl methanesulfonate [PMID 23649840]; paracetamol [PMID 22230336, 33387578]; quercetin [PMID 21632981]; ribonucleotide; sunitinib [PMID 31533062].
RANBP10 is in a complex with RORA.